Organism: Yersinia enterocolitica serotype O:8 / biotype 1B (strain NCTC 13174 / 8081)

Member: Glycogen synthase, gene glgA (YE4010), UniProt A1JSI5, EC 2.4.1.21
  [(1->4)-alpha-D-glucosyl](n) + ADP-alpha-D-glucose = [(1->4)-alpha-D-glucosyl](n+1) + ADP + H(+) [RHEA:18189]
  Evidence for the pathway: by sequence model
Member: 1,4-alpha-glucan branching enzyme GlgB, gene glgB (YE4013), UniProt A1JSJ0, EC 2.4.1.18
  Transfers a segment of a (1->4)-alpha-D-glucan chain to a primary hydroxy group in a similar glucan chain.
  Evidence for the pathway: by sequence model

Pathway: glycogen biosynthesis (glycan biosynthesis) in Yersinia enterocolitica serotype O:8 / biotype 1B (strain NCTC 13174 / 8081).
